MNXR157512: Galactokinase

Reaction: Alpha D galactose + ATP = alpha-D-galactose 1-phosphate + H(+) + ADP
Mass and charge balanced.
Compounds:
- Alpha D galactose (MNXM1092490; biggM:a_gal__D), C6H12O6, charge 0, SMILES OC[C@H]1O[C@H](O)[C@H](O)[C@@H](O)[C@H]1O
- ATP (MNXM3; chebi:30616), C10H12N5O13P3, charge -4, SMILES NC1=NC=NC2=C1N=CN2[C@@H]1O[C@H](COP(=O)([O-])OP(=O)([O-])OP(=O)([O-])[O-])[C@@H](O)[C@H]1O
- alpha-D-galactose 1-phosphate (MNXM1364213; chebi:58336), C6H11O9P, charge -2, SMILES O=P([O-])([O-])O[C@H]1O[C@H](CO)[C@H](O)[C@H](O)[C@H]1O
- H(+) (MNXM1; mnx:PROTON), H, charge 1, SMILES [H+]
- ADP (MNXM40333; chebi:456216), C10H12N5O10P2, charge -3, SMILES NC1=NC=NC2=C1N=CN2[C@@H]1O[C@H](COP(=O)([O-])OP(=O)([O-])[O-])[C@@H](O)[C@H]1O

The same reaction in each source database:
- BiGG GALK2 (Galactokinase): ADP C10H12N5O10P2 + Alpha-D-Galactose 1-phosphate + H+ = ATP C10H12N5O13P3 + Alpha D galactose
